HMG box factor, other
KEGG ortholog K09274

Functional classification
KEGG Orthology (KO) > Brite Hierarchies > Protein families: genetic information processing > Transcription factors
Transcription factors > Eukaryotic type > beta-Scaffold factors with minor groove contacts > Other HMG box factors
